myosin II
Signalling relations curated in SPIKE. Organism: Homo sapiens.
non muscle myosin II, a hexamer of 2 identical heavy chains and 2 pairs of light chains, essential and regulatory

- Complex with members: MHC (nonmuscle), ELC, RLC (nonmuscle)
- Upstream: f-actin activates (+) myosin II, acting on MYH9. activates myosin ATPase activity and contractile forces [Clarke 1977, PMID 143236]
- Upstream: RLC (nonmuscle) activates (+) myosin II, acting on MYL6. phosphorylation of RLC on Ser19, Thr18 promotes actin-activated ATPase of myosin, and myosin II filament assembly [Bresnick 1999, PMID 10047526]
- Downstream: myosin II activates (+) nuclear fragmentation [Croft 2005, PMID 15657395]
- Downstream: myosin II activates (+) membrane blebbing by dephosphorylation [Mills 1998, PMID 9456322]
- Downstream: myosin II activates (+) stress fibers by indirect [Kuo 2003, PMID 14600263]
- Downstream: myosin II activates (+) the regulation of Autophagosome by Atg9 membranes, acting on Atg9 membranes. trafficking [Tang 2011, PMID 21169990]
- Downstream: myosin II activates (+) ATG9A. myosin promotes Atg9 trafficking and redistribution from TGN [Tang 2011, PMID 21169990]
- Interacts with: DAAM1 [PMID 20927366]